PAX (Paired axial (PAX))
Signalling relations curated in SPIKE. Organism: Homo sapiens.
Paired axial (Pax) genes belong to the Hombeobox gene family of transcription factors. These proteins have sequence homology to the Drosophila segmentation genes paired and gooseberry. The mammalian Pax proteins are numbered 1-9, all contain the paired box sequence. Has been recently implicated to have a role in neural tube closure.

Family with members: PAX1, PAX9, PAX8, PAX7, PAX6, PAX5, PAX3, PAX2, PAX4